Pyrimidine catabolism in an organism that the file does not name
Subsystem of Published model iCB925, a genome-scale metabolic model of an organism that the file does not name. It holds 4 reactions and 4 genes.
The model file names no subsystems; reactions are grouped by the subsystem or pathway that their identifiers have in BiGG, VMH, KEGG or MetaCyc, so a group may be only a fragment of its pathway.

- 56dura + h2o ⇌ cala + h in the cytoplasm. Dihydropyrimidinase (5,6-dihydrouracil) (EC 3.5.2.2), encoded by Cbei_1942 or Cbei_1970.
- cala + h2o + 2 h ⇌ ala-B + co2 + nh4 in the cytoplasm. B-ureidopropionase (EC 3.5.1.6), encoded by Cbei_1944.
- 56dthm + h2o ⇌ 3uib + h in the cytoplasm. Dihydropyrimidinase (dihydrothymine) (EC 3.5.2.2), encoded by Cbei_1942 or Cbei_1970.
- 56dura + nadp ⇌ h + nadph + ura in the cytoplasm. Dihydrouracil dehydrogenase (NADP) (EC 1.3.1.2), encoded by Cbei_1943.